Text mining of the figure suggests these Homo sapiens genes: SMAD3, SMAD4, SMAD2, CDH1, IL6R, JAK2, STAT3, CCL2, CCR2

Caption: Immune component of inflammation-induced EMT in lung cancer. (A) Granulocytes, namely neutrophils and eosinophils, induce EMT through TGF-β/Smad signaling. CysLTs increase TGF-β production in eosinophils in an autocrine manner. (B) TAMs induce EMT in lung cancer by releasing IL-6, CCL2, and TGF-β. IL-6 and CCL2 share the same downstream JAK2/STAT3 signaling and mutually upregulate each other to induce EMT. (C) Mast cells release chymase, which reduces cell–cell adhesion by cleaving E-cadherin. Inhibition of the p52 tumor suppressor can be mentioned as another process induced by chymase in lung cancer cells. Mast cells secrete TGF-β-coated EVs that induce the classical Smad-dependent pathway. However, EVs contain other EMT-inducing molecules as they activate the phosphorylation of many proteins in lung cancer cells involved in PI3K/AKT, JAK/STAT, NF-κB, and HIF-1 signaling pathways, as well as the formation of focal adhesions and tight junctions
Paper: The Nexus of Inflammation-Induced Epithelial-Mesenchymal Transition and Lung Cancer Progression: A Roadmap to Pentacyclic Triterpenoid-Based Therapies. Kirill V. Odarenko, et al. Int J Mol Sci. 2023 Dec;24(24). PMC10743660, F4
Pathway figure: Immune component of inflammation-induced EMT in lung cancer
